SELENOP (selenoprotein P, plasma, 1)
Signalling relations curated in SPIKE. Organism: Homo sapiens.

Upstream: HNF4A regulates (effect not stated) SELENOP by transcription regulation [Grigo 2008, PMID 18163890]
Upstream: FOXO1 regulates (effect not stated) SELENOP by transcription regulation [Walter 2008, PMID 17986386]